Chorismate biosynthesis in Shewanella denitrificans (strain OS217 / ATCC BAA-1090 / DSM 15013)

Class: Metabolic intermediate biosynthesis

Sub-pathway: chorismate from D-erythrose 4-phosphate and phosphoenolpyruvate
Step 2 of 7: 3-dehydroquinate synthase, gene aroB (Sden_0262), UniProt Q12SL8, EC 4.2.3.4
  7-phospho-2-dehydro-3-deoxy-D-arabino-heptonate = 3-dehydroquinate + phosphate [RHEA:21968]
  Cofactors: Co(2+), Zn(2+), NAD(+)
  Location: Cytoplasm
  Evidence for the pathway: by sequence model
Step 3 of 7: 3-dehydroquinate dehydratase, gene aroQ (Sden_3285), UniProt Q12J15, EC 4.2.1.10
  3-dehydroquinate = 3-dehydroshikimate + H2O [RHEA:21096]
  Function: Catalyzes a trans-dehydration via an enolate intermediate.
  Evidence for the pathway: by sequence model
Step 4 of 7: Shikimate dehydrogenase (NADP(+)), gene aroE (Sden_0034), UniProt Q12T95, EC 1.1.1.25
  shikimate + NADP(+) = 3-dehydroshikimate + NADPH + H(+) [RHEA:17737]
  Evidence for the pathway: by sequence model
Step 5 of 7: Shikimate kinase, gene aroK (Sden_0261), UniProt Q12SL9, EC 2.7.1.71
  shikimate + ATP = 3-phosphoshikimate + ADP + H(+) [RHEA:13121]
  Cofactors: Mg(2+)
  Location: Cytoplasm
  Evidence for the pathway: by sequence model
Step 6 of 7: 3-phosphoshikimate 1-carboxyvinyltransferase, gene aroA (Sden_1751), UniProt Q12NE1, EC 2.5.1.19
  3-phosphoshikimate + phosphoenolpyruvate => 5-O-(1-carboxyvinyl)-3-phosphoshikimate + phosphate [RHEA:21256]
  Location: Cytoplasm
  Evidence for the pathway: by sequence model
Step 7 of 7: Chorismate synthase, gene aroC (Sden_1537), UniProt Q12P04, EC 4.2.3.5
  5-O-(1-carboxyvinyl)-3-phosphoshikimate = chorismate + phosphate [RHEA:21020]
  Cofactors: FMNH2
  Function: Catalyzes the anti-1,4-elimination of the C-3 phosphate and the C-6 proR hydrogen from 5-enolpyruvylshikimate-3-phosphate (EPSP) to yield chorismate, which is the branch point compound that serves as the starting substrate for the three terminal pathways of aromatic amino acid biosynthesis. This reaction introduces a second double bond into the aromatic ring system.
  Evidence for the pathway: by sequence model
